Relations of Homo sapiens CARD19 in Comparative Toxicogenomics Database, through Pathway Commons
This database curates links between chemicals and genes. Its gene-to-gene pairs are inferred by rule, often only because both genes are linked to the same chemical, so the cited papers may not show a direct effect.

CARD19 has its expression controlled by NOG [PMID 27188386].
CARD19 is affected by 2-palmitoylglycerol [PMID 37199045]; aristolochic acid A [PMID 33212167]; atrazine [PMID 22378314]; benzo[a]pyrene [PMID 21632981, 27901495]; cisplatin [PMID 27594783]; copper(II) sulfate [PMID 19549813]; cyclosporin A [PMID 25562108]; dorsomorphin [PMID 27188386]; entinostat [PMID 26272509, 27188386]; ivermectin [PMID 32959892]; methylmercury chloride [PMID 28001369]; ozone [PMID 35430440]; sulforaphane [PMID 31838189]; sunitinib [PMID 31533062]; temozolomide [PMID 31758290]; urethane [PMID 28818685]; valproic acid [PMID 23179753, 24383497, 25979313, 26272509, 27188386, 28001369 and 1 more].